Relations of Homo sapiens EGLN1 in PhosphoSitePlus, through Pathway Commons

EGLN1 has its phosphorylation controlled by PRKAA1 [PMID 27251275, 35538889]; RPS6KB1 [PMID 19276368, 20068231, 20363803, 21712546, 21983960, 22115753 and 21 more].